Reaction: diphosphate + a phosphorylated microsomal-membrane-protein = Microsomal-membrane protein + triphosphate
Not balanced or not checked.

The same reaction in each source database:
- MetaCyc: triphosphate + a microsomal-membrane protein => diphosphate + a phosphorylated microsomal-membrane-protein

Names: triphosphate--protein phosphotransferase
EC numbers: 2.7.99.1 (triphosphate--protein phosphotransferase)
Source identifiers: MetaCyc 2.7.99.1-RXN
MetaNetX MNXR115223
